MNXR202914: reaction in the MetaNetX namespace

Reaction: a medium-chain (3R)-hydroxyacyl-CoA = a medium-chain (2E)-enoyl-CoA + H2O
Not balanced or not checked.
Compounds:
- a medium-chain (3R)-hydroxyacyl-CoA (MNXM1561342; chebi:229603), C24H35N7O18P3S*, charge -4, SMILES [*][C@@H](O)CC(=O)SCCNC(=O)CCNC(=O)[C@H](O)C(C)(C)COP(=O)([O-])OP(=O)([O-])OC[C@H]1O[C@@H](N2C=NC3=C2N=CN=C3N)[C@H](O)[C@@H]1OP(=O)([O-])[O-]
- a medium-chain (2E)-enoyl-CoA (MNXM97698; chebi:83726), C24H33N7O17P3S*, charge -4, SMILES [*]/C=C/C(=O)SCCNC(=O)CCNC(=O)[C@H](O)C(C)(C)COP(=O)([O-])OP(=O)([O-])OC[C@H]1O[C@@H](N2C=NC3=C2N=CN=C3N)[C@H](O)[C@@H]1OP(=O)([O-])[O-]
- H2O (WATER; mnx:WATER), H2O, charge 0, SMILES [H]O[H]

The same reaction in each source database:
- Rhea 78867: a medium-chain (3R)-hydroxyacyl-CoA = a medium-chain (2E)-enoyl-CoA + H2O
